Signaling lipid pathways
Metabolic Regulation of Apoptosis in Cancer. K. Matsuura, et al. Int Rev Cell Mol Biol. ;327:43-87. PMC5819894, F12

Signaling lipid pathways. Ceramide is synthesized by three pathways; the de novo pathway, the sphingomyelinase (SMase) pathway, and the salvage pathway (see detail in main text).
